OptFlux repository model iAbaylyiV4: adenine and adenosine salvage I
Organism: Acinetobacter baylyi ADP1
1 reaction and 1 gene.
The model file names no subsystems; reactions are grouped by the subsystem or pathway that their identifiers have in BiGG, VMH, KEGG or MetaCyc, so a group may be only a fragment of its pathway.

- adenine + prpp => amp + pyrophosphate in the cytosol. adenine phosphoribosyltransferase, encoded by ACIAD_RS14330.